Organism: Paramagnetospirillum magneticum (strain ATCC 700264 / AMB-1) (Magnetospirillum magneticum)

Member: Phosphate acyltransferase, gene plsX (amb2353), UniProt Q2W4R8, EC 2.3.1.274
  a fatty acyl-[ACP] + phosphate = an acyl phosphate + holo-[ACP] [RHEA:42292]
  Location: Cytoplasm
  Function: Catalyzes the reversible formation of acyl-phosphate (acyl-PO(4)) from acyl-[acyl-carrier-protein] (acyl-ACP). This enzyme utilizes acyl-ACP as fatty acyl donor, but not acyl-CoA.
  Evidence for the pathway: by sequence model
Member: Glycerol-3-phosphate acyltransferase, gene plsY (amb3613), UniProt Q2W158, EC 2.3.1.275
  an acyl phosphate + sn-glycerol 3-phosphate = a 1-acyl-sn-glycero-3-phosphate + phosphate [RHEA:34075]
  Location: Cell inner membrane; Multi-pass membrane protein
  Function: Catalyzes the transfer of an acyl group from acyl-phosphate (acyl-PO(4)) to glycerol-3-phosphate (G3P) to form lysophosphatidic acid (LPA). This enzyme utilizes acyl-phosphate as fatty acyl donor, but not acyl-CoA or acyl-ACP.
  Evidence for the pathway: by sequence model

Pathway: phospholipid metabolism (lipid metabolism) in Paramagnetospirillum magneticum (strain ATCC 700264 / AMB-1) (Magnetospirillum magneticum).
